Complex: TORC1 serine/threonine-protein kinase complex, TOR2 variant
Organism: Saccharomyces cerevisiae S288C
Complex Portal accession: CPX-1716
Also called: TORC1; Target of rapamycin complex 1; TOR complex 1; TORC1 complex; Nutrient sensitive complex

Serine/threonine-protein kinase signalling complex which senses diverse inputs, such as nitrogen- and carbon-containing nutrients, hormonal stimulation, various stresses, availability of energy within the cell and oxygen and mediates temporal control of cell growth via regulation of translation, transcription, ribosome biogenesis, nutrient transport, and autophagy. Coordinates cell size by regulating timing of G1-S cell cycle progression by mediating G1 cyclin/CDK activation as well as through destabilization of the SIC1 (P38634) CDK inhibitor.

Properties: Inhibited by FKBP-rapamycin.

Gene Ontology: ATP binding (GO:0005524); protein serine/threonine kinase activity (GO:0004674); regulation of cell growth (GO:0001558); TORC1 complex (GO:0031931); response to nutrient (GO:0007584); TOR signaling (GO:0031929); regulation of cell cycle (GO:0051726)

Components:
1. TOR2 (Serine/threonine-protein kinase TOR2, UniProt P32600)
2. KOG1 (Target of rapamycin complex 1 subunit KOG1, UniProt P38873)
3. LST8 (Target of rapamycin complex subunit LST8, UniProt P41318)
4. TCO89 (Target of rapamycin complex 1 subunit TCO89, UniProt Q08921)

EC: 2.7.11.1
Rhea reactions: RHEA:17989, RHEA:46608
Evidence: biological system reconstruction evidence based on paralogy evidence used in manual assertion (ECO:0005546)
References: PMID 18215152, PMID 28638821